Relations of Homo sapiens ROM1 in Comparative Toxicogenomics Database, through Pathway Commons
Gene-to-gene relations here were derived automatically, often by joining two papers through a shared chemical. They need not mean that one gene acts on the other.

ROM1 has its expression controlled by INS [PMID 28628672]; NOG [PMID 27188386].
ROM1 is affected by 17beta-estradiol [PMID 17962382]; 3-isobutyl-1-methyl-7H-xanthine [PMID 28628672]; CGP 52608 [PMID 28238834]; atrazine [PMID 22378314]; bicalutamide [PMID 15790403]; bisphenol A [PMID 27685785, 32156529]; bisphenol F [PMID 28628672]; calcitriol [PMID 21592394]; cisplatin [PMID 27392435]; dexamethasone [PMID 28628672]; dorsomorphin [PMID 27188386]; indometacin [PMID 28628672]; menadione [PMID 20044591]; phenobarbital [PMID 19159669]; raloxifene hydrochloride [PMID 17962382]; sunitinib [PMID 31533062]; testosterone [PMID 21592394]; valproic acid [PMID 26272509, 27188386].
ROM1 is in a complex with RORA.